Receptor: ST14
Organism: Homo sapiens
Protein name: Suppressor of tumorigenicity 14 protein

Ligands in cell-cell communication lists:
- HGF (Hepatocyte growth factor): listed by Baccin 2019 (via LIANA), CellTalkDB, Cellinker (via LIANA), EMBRACE (via LIANA), LIANA consensus, LRdb, NicheNet v2, OmniPath ligrecextra, Ramilowski 2015, connectomeDB2020, iTALK; secreted ligand; literature supported; growth factor; PMID 12372819, 17255532, 10962009
- PLAU (Urokinase-type plasminogen activator): listed by Baccin 2019 (via LIANA), CellTalkDB, Cellinker (via LIANA), EMBRACE (via LIANA), LIANA consensus, LRdb, NicheNet v2, OmniPath ligrecextra, Ramilowski 2015, connectomeDB2020, iTALK; secreted ligand; literature supported; PMID 12815039, 17255532, 10962009
- SPINT1 (Kunitz-type protease inhibitor 1): listed by CellTalkDB, Cellinker (via LIANA), EMBRACE (via LIANA), LIANA consensus, LRdb, NicheNet v2, OmniPath ligrecextra, Ramilowski 2015, iTALK; literature supported; PMID 10373425, 23443661, 16713569